A lipid-related gene of Saccharomyces cerevisiae S288c (LIPID MAPS Proteome Database).

Function: Transcriptional activator of phospholipid synthetic genes (such as INO1, CHO1/PSS, CHO2/PEM1, OPI3/PEM2, etc.).
Similarity: Contains 1 bHLH (basic helix-loop-helix) domain
Similarity: Contains 1 bHLH (basic helix-loop-helix) domain. {ECO:0000255 PROSITE-ProRule:PRU00981}.
Subcellular Location: Nucleus .
Subcellular Location: Nucleus {ECO:0000305}.
Subunit: Efficient DNA binding requires dimerization with another bHLH protein
Subunit: Efficient DNA binding requires dimerization with another bHLH protein. {ECO:0000250}.
GO function: DNA binding (IDA)
GO process: phospholipid biosynthetic process (IMP); positive regulation of transcription from RNA polymerase II promoter (IMP); transcription, DNA-templated (IEA)
GO component: nucleus (IDA)
Domains: Myc-type, basic helix-loop-helix (bHLH) domain

The entry described above is INO4, Ino4p (Saccharomyces cerevisiae S288c).